Menaquinone biosynthesis in Yersinia pseudotuberculosis serotype O:1b (strain IP 31758)

Class: Quinol/quinone metabolism

Member: o-succinylbenzoate synthase, gene menC (YpsIP31758_1485), UniProt A7FGT5, EC 4.2.1.113
  (1R,6R)-6-hydroxy-2-succinyl-cyclohexa-2,4-diene-1-carboxylate = 2-succinylbenzoate + H2O [RHEA:10196]
  Cofactors: a divalent metal cation
  Function: Converts 2-succinyl-6-hydroxy-2,4-cyclohexadiene-1-carboxylate (SHCHC) to 2-succinylbenzoate (OSB).
  Evidence for the pathway: by sequence model
Member: 2-succinyl-5-enolpyruvyl-6-hydroxy-3-cyclohexene-1-carboxylate synthase, gene menD (YpsIP31758_1482), UniProt A7FGT2, EC 2.2.1.9
  isochorismate + 2-oxoglutarate + H(+) = 5-enolpyruvoyl-6-hydroxy-2-succinyl-cyclohex-3-ene-1-carboxylate + CO2 [RHEA:25593]
  Cofactors: Mg(2+), Mn(2+), thiamine diphosphate
  Function: Catalyzes the thiamine diphosphate-dependent decarboxylation of 2-oxoglutarate and the subsequent addition of the resulting succinic semialdehyde-thiamine pyrophosphate anion to isochorismate to yield 2-succinyl-5-enolpyruvyl-6-hydroxy-3-cyclohexene-1-carboxylate (SEPHCHC).
  Evidence for the pathway: by sequence model
Member: 2-succinyl-6-hydroxy-2,4-cyclohexadiene-1-carboxylate synthase, gene menH (YpsIP31758_1483), UniProt A7FGT3, EC 4.2.99.20
  5-enolpyruvoyl-6-hydroxy-2-succinyl-cyclohex-3-ene-1-carboxylate = (1R,6R)-6-hydroxy-2-succinyl-cyclohexa-2,4-diene-1-carboxylate + pyruvate [RHEA:25597]
  Function: Catalyzes a proton abstraction reaction that results in 2,5-elimination of pyruvate from 2-succinyl-5-enolpyruvyl-6-hydroxy-3-cyclohexene-1-carboxylate (SEPHCHC) and the formation of 2-succinyl-6-hydroxy-2,4-cyclohexadiene-1-carboxylate (SHCHC).
  Evidence for the pathway: by sequence model

Sub-pathway: menaquinol from 1,4-dihydroxy-2-naphthoate
Step 2 of 2: Ubiquinone/menaquinone biosynthesis C-methyltransferase UbiE, gene ubiE (YpsIP31758_0271), UniProt A7FDE0, EC 2.1.1.163, 2.1.1.201
  a 2-demethylmenaquinol + S-adenosyl-L-methionine = a menaquinol + S-adenosyl-L-homocysteine + H(+) [RHEA:42640]
  a 2-methoxy-6-(all-trans-polyprenyl)benzene-1,4-diol + S-adenosyl-L-methionine = a 5-methoxy-2-methyl-3-(all-trans-polyprenyl)benzene-1,4-diol + S-adenosyl-L-homocysteine + H(+) [RHEA:28286]
  Function: Methyltransferase required for the conversion of demethylmenaquinol (DMKH2) to menaquinol (MKH2) and the conversion of 2-polyprenyl-6-methoxy-1,4-benzoquinol (DDMQH2) to 2-polyprenyl-3-methyl-6-methoxy-1,4-benzoquinol (DMQH2).
  Evidence for the pathway: by sequence model
